# DVUA0100 regulon

Organism: Desulfovibrio piger ATCC 29098
Source: RegPrecise 3
Regulator type: Transcription factor
Regulation mode: activator
Size: 32 genes in 3 operons
Method: comparative genomics reconstruction; positions are relative to the first gene's start codon

Regulated operons:
Operon DESPIG_00689-DESPIG_00688-DESPIG_00687-DESPIG_00686-sctV-invX-escT-DESPIG_00682-DESPIG_00681-DESPIG_00680
  Site: GCCAACATTTTTGAT at -216 (score 4.5)
  DESPIG_00689: Type III secretion outermembrane contact sensing protein (YopN,Yop4b,LcrE) / Type III secretion outermembrane negative regulator of secretion (TyeA)
  DESPIG_00688: Type III secretion chaperone SycN
  DESPIG_00687: hypothetical protein
  DESPIG_00686: Chaperone protein YscY (Yop proteins translocation protein Y)
  sctV (DESPIG_00685): Type III secretion inner membrane channel protein (LcrD,HrcV,EscV,SsaV)
  invX (DESPIG_00684): Type III secretion inner membrane protein (YscS,homologous to flagellar export components)
  escT (DESPIG_00683): Type III secretion inner membrane protein (YscT,HrcT,SpaR,EscT,EpaR1,homologous to flagellar export components)
  DESPIG_00682: Type III secretion inner membrane protein (YscU,SpaS,EscU,HrcU,SsaU, homologous to flagellar export components)
  DESPIG_00681: transcriptional regulator containing GAF, AAA-type ATPase, and DNA binding domains
  DESPIG_00680: protein serine/threonine phosphatase
Operon DESPIG_01878
  Site: GCCAACATCATTGCA at -475 (score 4.7)
  DESPIG_01878: hypothetical protein
Operon DESPIG_00690-DESPIG_00691-DESPIG_00692-DESPIG_00693-DESPIG_00694-DESPIG_00695-DESPIG_00696-yscC-DESPIG_00698-DESPIG_00699-DESPIG_00700-DESPIG_00701-DESPIG_00702-escJ-DESPIG_00704-sctL-sctN-DESPIG_00707-DESPIG_00708-DESPIG_00709-yscR
  Sites: GCAAACACCATTGCC at -254 (score 4.2); ATCAAAAATGTTGGC at -119 (score 4.5)
  DESPIG_00690: hypothetical protein
  DESPIG_00691: hypothetical protein
  DESPIG_00692: hypothetical protein
  DESPIG_00693: Type III secretion chaperone protein for YopD (SycD)
  DESPIG_00694: Type III secretion host injection protein (YopB)
  DESPIG_00695: Type III secretion host injection and negative regulator protein (YopD)
  DESPIG_00696: Tir chaperone family protein
  yscC (DESPIG_00697): Type III secretion outermembrane pore forming protein (YscC,MxiD,HrcC, InvG)
  DESPIG_00698: Type III secretion inner membrane protein (YscD,homologous to flagellar export components)
  DESPIG_00699: hypothetical protein
  DESPIG_00700: Type III secretion system protein, YscF family
  DESPIG_00701: hypothetical protein
  DESPIG_00702: hypothetical protein
  escJ (DESPIG_00703): Type III secretion bridge between inner and outermembrane lipoprotein (YscJ,HrcJ,EscJ, PscJ)
  DESPIG_00704: hypothetical protein
  sctL (DESPIG_00705): Type III secretion cytoplasmic protein (YscL)
  sctN (DESPIG_00706): Type III secretion cytoplasmic ATP synthase (EC 3.6.3.14, YscN,SpaL,MxiB,HrcN,EscN)
  DESPIG_00707: Type III secretion spans bacterial envelope protein (YscO)
  DESPIG_00708: HpaP protein; Type III secretion protein (YscP)
  DESPIG_00709: Type III secretion inner membrane protein (YscQ,homologous to flagellar export components)
  yscR (DESPIG_00710): Type III secretion inner membrane protein (YscR,SpaR,HrcR,EscR,homologous to flagellar export components)

Regulator family: Fis
Regulator locus tag: DESPIG_00681
Regulog: DVUA0100 - Desulfovibrionales
